sep00650 in Staphylococcus epidermidis ATCC 12228
Subsystem of Genome-scale metabolic model of Staphylococcus epidermidis ATCC 12228 (BioModels MODEL2012220002), a genome-scale metabolic model of Staphylococcus epidermidis ATCC 12228. It holds 23 reactions and 20 genes.

1. 4-aminobutyrate transaminase, EC 2.6.1.19
   4-Aminobutanoate + 2-Oxoglutarate => L-Glutamate + Succinic semialdehyde  (cytosol)
   Genes: NP_765703.1

2. 2-aceto-2-hydroxybutanoate synthase, EC 2.2.1.6
   2-Oxobutanoate + H+ + Pyruvate => (S)-2-Aceto-2-hydroxybutanoate + CO2  (cytosol)
   Genes: (NP_765210.1 and NP_765211.1) or (NP_765211.1 and NP_765699.1)

3. Acetolactate synthase, EC 2.2.1.6
   H+ + 2 Pyruvate => (S)-2-Acetolactate + CO2  (cytosol)
   Genes: (NP_765210.1 and NP_765211.1) or (NP_765211.1 and NP_765699.1)

4. Acetolactate decarboxylase, EC 4.1.1.5
   (S)-2-Acetolactate + H+ => CO2 + R Acetoin  (cytosol)
   Genes: NP_765698.1

5. Acetoin dehydrogenase, EC 1.1.1.303
   NAD+ + R Acetoin => H+ + NADH + Diacetyl  (cytosol)
   Genes: NP_763752.1

6. Acetoin dehydrogenase
   NADP+ + R Acetoin => H+ + NADPH + Diacetyl  (cytosol)
   Genes: NP_763752.1

7. R R  butanediol dehydrogenase, EC 1.1.1.4
   NAD+ + R R 2 3 Butanediol <=> H+ + NADH + R Acetoin  (cytosol)
   Genes: NP_765574.1

8. Alcohol dehydrogenase (ethanol, NADP), EC 1.1.1.1, 1.1.1.184, 1.1.1.2, 1.1.1.21, 1.1.1.71
   Ethanol + NADP+ => Acetaldehyde + H+ + NADPH  (cytosol)
   Genes: NP_765505.1 or NP_765653.1

9. Acetaldehyde dehydrogenase (acetylating), EC 1.2.1.10
   Acetaldehyde + CoA + NAD+ <=> Acetyl-CoA + H+ + NADH  (cytosol)
   Genes: NP_764061.1

10. Acetyl-CoA C-acetyltransferase, EC 2.3.1.9
   2 Acetyl-CoA <=> Acetoacetyl-CoA + CoA  (cytosol)
   Genes: NP_763901.1 or NP_765939.1

11. HMGCOASi, EC 2.3.3.10
   Acetoacetyl-CoA + Acetyl-CoA + H2O => CoA + H+ + Hydroxymethylglutaryl CoA  (cytosol)
   Genes: NP_765665.1

12. Acetyl-CoA C-acyltransferase (butanoyl-CoA) (r), EC 2.3.1.16, 2.3.1.9
   Acetyl-CoA + Butanoyl-CoA <=> 3-Oxohexanoyl-CoA + CoA  (cytosol)
   Genes: NP_763901.1 or NP_765939.1

13. Acetyl-CoA C-acyltransferase (hexanoyl-CoA) (r), EC 2.3.1.9
   Acetyl-CoA + Hexanoyl-CoA (n-C6:0CoA) <=> 3-Oxooctanoyl-CoA + CoA  (cytosol)
   Genes: NP_763901.1

14. Acetyl-CoA C-acyltransferase (octanoyl-CoA) (r), EC 2.3.1.16, 2.3.1.9
   Acetyl-CoA + Octanoyl-CoA (n-C8:0CoA) <=> 3-Oxodecanoyl-CoA + CoA  (cytosol)
   Genes: NP_763901.1

15. Acetyl-CoA C-acyltransferase (decanoyl-CoA) (r), EC 2.3.1.9
   Acetyl-CoA + Decanoyl-CoA (n-C10:0CoA) <=> 3-Oxododecanoyl-CoA + CoA  (cytosol)
   Genes: NP_763901.1

16. Acetyl-CoA C-acyltransferase (dodecanoyl-CoA) (r), EC 2.3.1.16, 2.3.1.9
   Acetyl-CoA + Dodecanoyl-CoA (n-C12:0CoA) <=> 3-Oxotetradecanoyl-CoA + CoA  (cytosol)
   Genes: NP_763901.1

17. Acetyl-CoA C-acyltransferase (tetradecanoyl-CoA) (r), EC 2.3.1.155, 2.3.1.16, 2.3.1.9
   Acetyl-CoA + Tetradecanoyl-CoA (n-C14:0CoA) <=> 3-Oxohexadecanoyl-CoA + CoA  (cytosol)
   Genes: NP_763901.1

18. Galactitol-1-phosphate dehydrogenase, EC 1.1.1.251
   Galactitol 1-phosphate + NAD+ <=> H+ + NADH + D-Tagatose 6-phosphate  (cytosol)
   Genes: NP_765653.1

19. D-Lactaldehyde NAD+ oxidoreductase (glutathione-formylating)
   Reduced glutathione + D-Lactaldehyde + NAD+ <=> H+ + (R)-S-Lactoylglutathione + NADH  (cytosol)
   Genes: NP_765653.1

20. 2-oxoglutarate synthase (rev), EC 1.2.7.3
   2-Oxoglutarate + CoA + Oxidized ferredoxin => H+ + CO2 + Succinyl-CoA + Reduced ferredoxin  (cytosol)
   Genes: NP_764522.1 and NP_764523.1

21. Pyruvate formate lyase, EC 2.3.1.54
   CoA + Pyruvate => Acetyl-CoA + Formate  (cytosol)
   Genes: NP_763769.1 or NP_763770.1

22. Succinate dehydrogenase, EC 1.3.5.1
   FAD + Succinate <=> FADH2 + Fumarate  (cytosol)
   Genes: NP_764395.1 and NP_764396.1 and NP_764397.1

23. Succinate dehyrdogenase
   FADH2 + Ubiquinone-8 => FAD + Ubiquinol-8  (cytosol)
   Genes: NP_764395.1 and NP_764396.1 and NP_764397.1

Genes: NP_765703.1, NP_763901.1, NP_765939.1, NP_764061.1, NP_765210.1, NP_765211.1, NP_765699.1, NP_765698.1, NP_763752.1, NP_765505.1, NP_765653.1, NP_765574.1, NP_765665.1, NP_764522.1, NP_764523.1, NP_763769.1, NP_763770.1, NP_764395.1, NP_764396.1, NP_764397.1